L-proline biosynthesis in Bifidobacterium longum (strain DJO10A)

Class: Amino-acid biosynthesis

Sub-pathway: L-glutamate 5-semialdehyde from L-glutamate
Step 1 of 2: Glutamate 5-kinase, gene proB (BLD_1619), UniProt B3DPS5, EC 2.7.2.11
  L-glutamate + ATP = L-glutamyl 5-phosphate + ADP [RHEA:14877]
  Location: Cytoplasm
  Evidence for the pathway: by sequence model
